Glyoxylate cycle in Mycobacterium bovis (strain ATCC BAA-935 / AF2122/97)

Class: Carbohydrate metabolism

Sub-pathway: (S)-malate from isocitrate
Step 1 of 2: Isocitrate lyase 2, gene aceA (BQ2027_MB1950), UniProt Q7TZA8, EC 4.1.3.1
  D-threo-isocitrate = glyoxylate + succinate [RHEA:13245]
  Cofactors: Mg(2+)
  Function: Involved in the persistence and virulence of Mycobacterium. Catalyzes the reversible formation of succinate and glyoxylate from isocitrate, a key step of the glyoxylate cycle, which operates as an anaplerotic route for replenishing the tricarboxylic acid cycle during growth on fatty acid substrates.
  Evidence for the pathway: by similarity
Step 1 of 2: Isocitrate lyase 1, gene icl (BQ2027_MB0476), UniProt P0A5H4, EC 4.1.3.1
  D-threo-isocitrate = glyoxylate + succinate [RHEA:13245]
  Cofactors: Mg(2+)
  Function: Involved in the persistence and virulence of Mycobacterium. Catalyzes the reversible formation of succinate and glyoxylate from isocitrate, a key step of the glyoxylate cycle, which operates as an anaplerotic route for replenishing the tricarboxylic acid cycle during growth on fatty acid substrates.
  Evidence for the pathway: curator inference (PMID:21814509)
Step 2 of 2: Malate synthase G, gene glcB (BQ2027_MB1868C), UniProt P0A5J5, EC 2.3.3.9
  glyoxylate + acetyl-CoA + H2O = (S)-malate + CoA + H(+) [RHEA:18181]
  Cofactors: Mg(2+)
  Location: Cytoplasm
  Function: Involved in the glycolate utilization. Catalyzes the condensation and subsequent hydrolysis of acetyl-coenzyme A (acetyl-CoA) and glyoxylate to form malate and CoA.
  Evidence for the pathway: by sequence model
